Pathway: iron-sulfur cluster biosynthesis
Organism: Acinetobacter baumannii (strain AB0057)

Class: Cofactor biosynthesis

Member: Cysteine desulfurase IscS, gene iscS (AB57_1856), UniProt B7I5Q3, EC 2.8.1.7
  (sulfur carrier)-H + L-cysteine = (sulfur carrier)-SH + L-alanine [RHEA:43892]
  Cofactors: pyridoxal 5'-phosphate
  Location: Cytoplasm
  Evidence for the pathway: by sequence model
